4 reactions in ModelSEED biochemistry, ordered through shared intermediates.

1. rxn24508 | RXN-7903.c | O2 + H+ + Stearoyl-[acyl-carrier protein] + Reduced-ferredoxins <=> 2 H2O + Oleoyl-ACPs + Oxidized-ferredoxins | EC 1.14.19.2
2. rxn17803 | oleoyl-[acyl-carrier-protein] hydrolase | H2O + H+ + Oleoyl-ACPs <=> Oleate + ACP | EC 3.1.2.14
3. rxn12282 | RXN-9644.c | ATP + CoA + Oleate <=> PPi + AMP + cis-octadec-9-enoyl-coa | EC 6.2.1.3; dG'0 -3.2 +/- 1.6 kcal/mol (dGPredictor)
4. rxn40707 | unnamed reaction | O2 + H+ + Stearoyl-[acyl-carrier protein] + 2 Reduced-ferredoxins <=> 2 H2O + Oleoyl-ACPs + 2 Oxidized-ferredoxins | EC 1.14.19.2

The MetaCyc pathway above is oleate biosynthesis I (plants).
Classes: Oleate Biosynthesis; Unsaturated Fatty Acid Biosynthesis; Fatty Acid Biosynthesis; Fatty Acid and Lipid Biosynthesis
Contained in: superpathway of fatty acid biosynthesis II (plant)